NT5DC1 (Homo sapiens): relations recorded in Comparative Toxicogenomics Database
Pathway Commons computed the links between genes from records about chemicals. Many just mean that two genes share a chemical or a treatment in the cited papers.

NT5DC1 has its expression controlled by FGF2 [PMID 37664457]; NOG [PMID 27188386].
NT5DC1 has its state changed by OGA.
NT5DC1 is affected by 1-chloro-2,4-dinitrobenzene; 17beta-hydroxy-17-methylestra-4,9,11-trien-3-one [PMID 17152098]; Bisphenol B [PMID 34186270]; aflatoxin B1 [PMID 27153756]; all-trans-retinoic acid [PMID 33167477]; aristolochic acid A [PMID 33212167]; benzo[a]pyrene [PMID 26238291, 32234424]; benzo[a]pyrene diol epoxide I [PMID 20018196, 26238291]; bisphenol A [PMID 34186270, 37567409]; bisphenol F [PMID 34186270]; cisplatin [PMID 27392435]; clorgyline [PMID 19691856]; copper(II) sulfate [PMID 19549813]; cyclosporin A [PMID 20106945, 25562108]; dicrotophos [PMID 28302478]; disodium selenite [PMID 18175754]; dorsomorphin [PMID 27188386]; doxorubicin [PMID 29803840]; enzyme inhibitor [PMID 23301498]; ivermectin [PMID 32959892]; methylmercury chloride [PMID 28001369]; sunitinib [PMID 31533062]; trichostatin A [PMID 24935251, 26272509, 27188386]; valproic acid [PMID 23179753, 24935251, 25979313, 28001369, 29154799].